Regulator: ATG7 (autophagy related 7)
Species: Homo sapiens
Database: CollecTRI2
Regulator class: candidate transcription cofactor
Content: signed links from curated resources and from text mining of abstracts (ExTRI2); counts in brackets are statements of an increase or a decrease

Activated targets (42):
- ANXA3 (annexin A3): ExTRI2; PMID 32452260
- APP (amyloid beta precursor protein): ExTRI2 (3 up, 0 down); PMID 25484073, 25433221
- ATG5 (autophagy related 5): ExTRI2 (3 up, 0 down); PMID 34134951, 28465655, 20519119
- CCL2 (C-C motif chemokine ligand 2): ExTRI2; PMID 23986436
- CTSB (cathepsin B): ExTRI2; PMID 23986436
- CXCL10 (C-X-C motif chemokine ligand 10): ExTRI2; PMID 31235522
- DRD2 (dopamine receptor D2): ExTRI2; PMID 26147959
- EGR1 (early growth response 1): ExTRI2; PMID 37978868
- F3 (coagulation factor III, tissue factor): ExTRI2 (2 up, 0 down); PMID 28400112
- FGF2 (fibroblast growth factor 2): ExTRI2; PMID 35491858
- FN1 (fibronectin 1): ExTRI2 (2 up, 0 down); PMID 36995368
- GABARAPL2 (GABA type A receptor associated protein like 2): ExTRI2; PMID 35593968
- GUSB (glucuronidase beta): ExTRI2; PMID 24260490
- HDAC3 (histone deacetylase 3): ExTRI2; PMID 30129099
- HGF (hepatocyte growth factor): ExTRI2; PMID 28783177
- HIF1A (hypoxia inducible factor 1 subunit alpha): ExTRI2 (5 up, 0 down); PMID 36300763
- IL6 (interleukin 6): ExTRI2 (4 up, 2 down); PMID 28467355, 26990086, 23986436, 27101991, 27793649
- INS (insulin): ExTRI2; PMID 37670417
- KRT14 (keratin 14): ExTRI2 (2 up, 0 down); PMID 23669018, 30033522
- LEP (leptin): ExTRI2; PMID 26786352
- LYZ (lysozyme): ExTRI2; PMID 28770667
- MMP13 (matrix metallopeptidase 13): ExTRI2; PMID 28304100
- NLRP3 (NLR family pyrin domain containing 3): ExTRI2; PMID 32400277, 25126727
- NOS2 (nitric oxide synthase 2): ExTRI2 (2 up, 0 down); PMID 25535282
- NRF1 (nuclear respiratory factor 1): ExTRI2; PMID 38133746
- OCLN (occludin): ExTRI2; PMID 36219473
- POMC (proopiomelanocortin): ExTRI2; PMID 22334718
- PPARGC1A (PPARG coactivator 1 alpha): ExTRI2; PMID 38133746
- PRKCD (protein kinase C delta): ExTRI2 (2 up, 0 down); PMID 30589566
- PTEN (phosphatase and tensin homolog): ExTRI2; PMID 31645130
- PTPRC (protein tyrosine phosphatase receptor type C): ExTRI2; PMID 31059942
- RAC1 (Rac family small GTPase 1): ExTRI2; PMID 23380905
- RARRES2 (retinoic acid receptor responder 2): ExTRI2; PMID 31225870
- SLC9A3 (solute carrier family 9 member A3): ExTRI2; PMID 25836987
- STIM2 (stromal interaction molecule 2): ExTRI2; PMID 31038732
- TFAM (transcription factor A, mitochondrial): ExTRI2; PMID 38133746
- TFEB (transcription factor EB): ExTRI2; PMID 31856641
- TLR4 (toll like receptor 4): ExTRI2; PMID 33087696
- TNF (tumor necrosis factor): ExTRI2 (3 up, 2 down); PMID 21156154, 23986436, 26022442, 27793649
- VEGFA (vascular endothelial growth factor A): ExTRI2; PMID 28304100
- VWF (von Willebrand factor): ExTRI2; PMID 24056772
- YAP1 (Yes1 associated transcriptional regulator): ExTRI2; PMID 35321438

Repressed targets (52):
- ACTA2 (actin alpha 2, smooth muscle): ExTRI2 (1 up, 1 down); PMID 27123926, 37357660
- ADIPOQ (adiponectin, C1Q and collagen domain containing): ExTRI2 (1 up, 1 down); PMID 26786352, 26391754
- AGO2 (argonaute RISC catalytic component 2): ExTRI2; PMID 26332312
- AGR2 (anterior gradient 2, protein disulphide isomerase family member): ExTRI2; PMID 30647455
- AKT1 (AKT serine/threonine kinase 1): ExTRI2; PMID 31645130
- AMHR2 (anti-Mullerian hormone receptor type 2): ExTRI2; PMID 37643830
- AQP2 (aquaporin 2): ExTRI2; PMID 30816234
- ARG1 (arginase 1): ExTRI2 (0 up, 2 down); PMID 30429607
- CASP3 (caspase 3): ExTRI2; PMID 34303881
- CCL20 (C-C motif chemokine ligand 20): ExTRI2; PMID 26989091
- CCL5 (C-C motif chemokine ligand 5): ExTRI2 (1 up, 1 down); PMID 31235522
- CCN2 (cellular communication network factor 2): ExTRI2 (0 up, 2 down); PMID 36078110, 37357660
- CDKN2A (cyclin dependent kinase inhibitor 2A): ExTRI2; PMID 26391655
- CLDN11 (claudin 11): ExTRI2; PMID 31213984
- CLDN2 (claudin 2): ExTRI2 (0 up, 2 down); PMID 34964704
- CNP (2',3'-cyclic nucleotide 3' phosphodiesterase): ExTRI2; PMID 31213984
- COL1A1 (collagen type I alpha 1 chain): ExTRI2; PMID 37357660
- CTNNB1 (catenin beta 1): ExTRI2; PMID 29368299
- CYB5R3 (cytochrome b5 reductase 3): ExTRI2; PMID 36543799
- DNM1L (dynamin 1L): ExTRI2 (1 up, 1 down); PMID 28085543
- ELOVL5 (ELOVL fatty acid elongase 5): ExTRI2; PMID 32504884
- FGF21 (fibroblast growth factor 21): ExTRI2; PMID 35321438
- GCG (glucagon): ExTRI2; PMID 26744903
- GRIA1 (glutamate ionotropic receptor AMPA type subunit 1): ExTRI2; PMID 22836274
- GSK3B (glycogen synthase kinase 3 beta): ExTRI2; PMID 22998728
- GSR (glutathione-disulfide reductase): ExTRI2; PMID 31059942
- IL1B (interleukin 1 beta): ExTRI2 (1 up, 2 down); PMID 21156154, 23986436, 27101991
- IL22 (interleukin 22): ExTRI2; PMID 30765845
- IL23A (interleukin 23 subunit alpha): ExTRI2; PMID 30765845
- IRF1 (interferon regulatory factor 1): ExTRI2; PMID 25576084
- JUN (Jun proto-oncogene, AP-1 transcription factor subunit): ExTRI2; PMID 31645130
- LONP2 (lon peptidase 2, peroxisomal): ExTRI2; PMID 32504884
- MBP (myelin basic protein): ExTRI2; PMID 31213984
- MIR221 (microRNA 221): ExTRI2; PMID 32629000
- MLKL (mixed lineage kinase domain like pseudokinase): ExTRI2; PMID 30683918
- MSR1 (macrophage scavenger receptor 1): ExTRI2; PMID 24035364
- NCOA4 (nuclear receptor coactivator 4): ExTRI2; PMID 25327288
- NES (nestin): ExTRI2; PMID 31213984
- NFE2L2 (NFE2 like bZIP transcription factor 2): ExTRI2 (1 up, 1 down); PMID 36495698
- NUP62 (nucleoporin 62): ExTRI2 (0 up, 2 down); PMID 22334718, 21185264
- OLIG2 (oligodendrocyte transcription factor 2): ExTRI2; PMID 31213984
- PDIA3 (protein disulfide isomerase family A member 3): ExTRI2 (1 up, 2 down); PMID 25241190
- PELI3 (pellino E3 ubiquitin protein ligase family member 3): ExTRI2; PMID 25483963
- PTGS2 (prostaglandin-endoperoxide synthase 2): ExTRI2 (2 up, 1 down); PMID 28933598, 29368299
- PTK2B (protein tyrosine kinase 2 beta): ExTRI2; PMID 31645130
- RAB9A (RAB9A, member RAS oncogene family): ExTRI2; PMID 22886761
- RBM3 (RNA binding motif protein 3): ExTRI2; PMID 36601325
- RPE65 (retinoid isomerohydrolase RPE65): ExTRI2 (0 up, 2 down); PMID 27537685
- SQSTM1 (sequestosome 1): ExTRI2 (1 up, 2 down); PMID 32452260, 35512463, 28465655
- STAT1 (signal transducer and activator of transcription 1): ExTRI2 (0 up, 3 down); PMID 36300763
- TGFB1 (transforming growth factor beta 1): ExTRI2; PMID 37357660
- TP53 (tumor protein p53): ExTRI2 (0 up, 3 down); PMID 32193353, 23824538

Targets with no sign in the literature, given a positive sign by the database's default rules (7):
- CDKN1A (cyclin dependent kinase inhibitor 1A): ExTRI2; PMID 22499945
- CRYAB (crystallin alpha B): ExTRI2; PMID 21617129
- EMD (emerin): ExTRI2; PMID 30129099
- GOPC (golgi associated PDZ and coiled-coil motif containing): ExTRI2; PMID 24853953
- IFNG (interferon gamma): ExTRI2; PMID 25578385
- IL2 (interleukin 2): ExTRI2; PMID 25578385
- RPS6KB1 (ribosomal protein S6 kinase B1): ExTRI2; PMID 29179457
